Cd300lb (MGI:MGI:2685099)
GO-CAM causal activity model. Organism: Mus musculus.

Annotated activities:
- Cd300lb acts causally upstream of or within neutrophil mediated immunity [mutant phenotype: PMID 20566714]
- Cd300lb acts causally upstream of or within cellular response to lipopolysaccharide [mutant phenotype: PMID 22772446]
- Cd300lb acts causally upstream of or within positive regulation of mast cell activation [direct assay: PMID 20566714]
- Cd300lb has protein binding; input Havcr1 [physical interaction: PMID 20566714]